Inhibition, Calcineurin Activity
Key event 980, AOP-Wiki

Level of organisation: Molecular
Component: process binding (GO:0005488), object FK506-binding protein 15 (PR:000007535), action increased
Component: process binding (GO:0005488), object FKBP12 (Arabidopsis thaliana) (TAIR:AT5G64350), action increased
Downstream events: Interference, nuclear localization of NFAT
Taxa (evidence): Homo sapiens (high), Mus musculus (high), Rattus rattus (high)
Life stages: All life stages (high)
Sex: Unspecific (high)

Part of:
- Inhibition of Calcineurin Activity Leading to Impaired T-Cell Dependent Antibody Response (AOP 154, as molecular initiating event)

How it works:
Calcineurin (CN) is a heterodimer that comprises a catalytic subunit (CnA), which handles phosphatase activity as well as calmodulin binding, and a Ca-binding regulatory subunit (CnB), which regulates intracellular calcium as well as CnA (Klee et al. 1988, Zhang et al. 1996). CnA, a 59kDa protein, has a serine-threonine phosphatase domain.
Immunophilins are a general class of proteins that exhibit peptidyl-propyl isomerase (PPIase) activity (Barik. 2006) and an immunophilin-CN inhibitor (CNI) complex such as FKBP12- FK506 and cyclophilin-CsA binds directly to CnA in the cell, causing steric hindrance of substrate binding to CN, which inhibits the phosphatase activity of CN without any contribution of PPIase activity (Schreiber and Crabtree 1992, Liu et al. 1993, Bierer et al. 1993, Bram et al. 1993, Rao et al. 1997, Liu et al. 1991).

How it is measured or detected:
Phosphatase activity can be measured using a phosphatase assay. CN, calmodulin, FK506, and FKBP are incubated together, and the phosphatase activity is measured at various concentrations of FKBP. Kinetic analysis of FKBP12 concentration-dependent phosphatase activity and calculation of the CN inhibition constant Ki by the FKBP12-FK506 complex are conducted. (Bram et al. 1993). Phosphatase activity of CN in the presence of cyclosporin A (CsA) , gossypol or dibefurin can also be determined in a similar manner (Sieber et al. 2009).
Immunophilin-CNI complexes directly inhibit phosphatase activity of CN, therefore, as a surrogate measurement of the CN activity, the binding of CsA with cyclophilin can be detected using an ELISA kit. Microtiter plates precoated with BSA and conjugated to cyclosporin are incubated with cyclophilin. Bound cyclophilin is then revealed by incubation with anti-cyclophilin rabbit antiserum followed by incubation with anti-rabbit globulin goat IgG coupled to alkaline phosphatase (Quesniaux et al. 1987).

Taxonomic applicability:
CN is broadly distributed in T-cells, B‑cells, and throughout the body. The structure of CnA and CnB is highly conserved from yeasts to humans. Also highly conserved are the amino acid sequences of the catalytic and regulatory domains of CnA isoforms from different organisms (Kincaid. 1996).
As for immunophilins, of which complexes inhibit the CN activity, FKBP is found in a wide variety of organisms, from prokaryotes to multicellular organisms (Siekierka et al. 1989a). Multiple subfamilies of FKBP have been reported, with at least eight types having been found in mammals. FKBP12 is reported to be expressed in B-cells, Langerhans cells and mast cells as well as in T-cells of humans, mice and other mammalian species.
Cyclophilins have been found in mammals, plants, insects, fungi and bacteria. They are structurally conserved throughout evolution and all living beings have PPIase activity (Wang P et al. 2005).
However, inhibition of CN phosphatase activity through immunophilin-CNI complex has been reported at least in rodents and humans.

References:
- Barik, S. (2006). Immunophilins: for the love of proteins. Cellular and Molecular Life Sciences 63(24): 2889-900.
- Bierer, B.E., Holländer, G., Fruman, D. and Burakoff, S.J. (1993). Cyclosporin A and FK506: molecular mechanisms of immunosuppression and probes for transplantation biology. Current opinion in immunology 5 (5): 763-73.
- Bram, R.J., Hung, D.T., Martin, P.K., Schreiber, S.L. and Crabtree, G.R. (1993). Identification of the immunophilins capable of mediating inhibition of signal transduction by cyclosporin A and FK506: roles of calcimeurin binding and cellular location. Molecular and cellular biology 13 (8): 4760-9.
- Cameron, A.M., Nucifora, F.C. Jr., Fung, E.T., Livingston, D.J., Aldape, R.A., Ross, C.A. and Snyder, S.H. (1997). FKBP12 binds the inositol 1, 4, 5-trisphosphate receptor at leucine-proline (1400-1401) and anchors calcineurin to this FK506-like domain. The Journal of biological chemistry 272 (44): 27582-8.
- Hultsch, T., Albers, M. W., Schreiber, S.L. and Hohman, R. J. (1991). Immunophilin ligands demonstrate common features of signal transduction leading to exocytosis or transcription. Proceedings of the national academic science of the United States of America. 14: 6229-6233.
- Kang, C. B., Hong, Y., Dhe-Paganon, S. and Yoon, H. S. (2008). FKBP family proteins: immunophilins with versatile biological function. Neurosignals. 16: 318-325.
- Kincaid, R..L. (1993). Calmodulin-dependent protein phosphatases from microorganisms to man. A study in structural conservatism and biological diversity. Adv Second Messenger Phosphoprotein Res. 1993;27:1-23.
- Klee, C. B., Draetta, G. F. and Hubbard, M. J. (1988). Calcineurin. Advances in enzymology and related areas of molecular biology. 61:149-200.
- Liu, J., Farmer, J. D. Jr., Lane, W. S., Friedman, J., Weissman, I., and Schreiber, S. L. (1991). Calcineurin is a common target of cyclophilin-cyclosporin A and FKBP-FK506 complexes. Cell. 66(4): 807-815.
- Liu, J. (1993). FK506 and cyclosporin, molecular probes for studying intracellular signal transduction. Immunology today. 14(6): 290-305.
- Quesniaux VF, Schreier MH, Wenger RM, Hiestand PC, Harding MW, Van Regenmortel MH(1987). Cyclophilin binds to the region of cyclosporine involved in its immunosuppressive activity.
- Panhans-Gross, A., Novak, N., Kraft, S., and Bieber, T. (2001). Human epidermal Langerhans’ cells are targets for the immunosuppressive macrolide tacrolimus (FK506). Journal of Allergy and Clinical Immunology 107(2): 345-52.
- Rao, A., Luo, C., and Hogan, PG. (1997). Transcription factors of the NFAT family: regulation and function. Annual Review of Immunology 15: 707-47.
- Schreiber, SL., and Crabtree, GR. (1992). The mechanism of action of cyclosporin A and FK506. Immunology Today 13(4): 136-42.
- Sieber M., Baumgrass R., (2009). Cell Commun Signal Oct 27;7:2.
- Siekierka, JJ., Hung, SH., Poe, M., Lin, CS., and Sigal, NH. (1989a). A cytosolic binding protein for the immunosuppressant FK506 has peptidyl-prolyl isomerase activity but is distinct from cyclophilin. Nature 341(6244): 755-57.
- Siekierka, JJ., Wiederrecht, G., Greulich, H., Boulton, D., Hung, SH., Cryan, J., Hodges, PJ., and Sigal, NH. (1990). The cytosolic-binding protein for the immunosuppressant FK-506 is both a ubiquitous an highly conserved peptidyl-prolyl cis-trans isomerase. Journal of Biological Chemistry 265(34): 21011-5.
- Zhang, B.W., Zimmer, G., Chen, J., Ladd, D., Li, E., Alt, F.W., Wiederrecht, G., Cryan, J., O'Neill, E.A., Seidman, C.E., Abbas, A.K. and Seidman, J.G.. (1996). T cell responses in calcineurin A alpha-deficient mice. Journal of experimental medicine 183(2): 413-20.